Biosynthesis of GP6738 in Streptomyces sp. WAC 06738

Organism: Streptomyces sp. WAC 06738 (NCBI taxon 2203210)
Biosynthetic class: NRPS, Type I
Locus: CP029618.1, positions 7785350-7842803. Evidence linking the locus to the compound: Heterologous expression
Annotation: completeness unknown, quality questionable.

Compounds
GP6738: C73H68N10O22, 1436.4510 Da; SMILES O=C(O)C(C1=CC(O)=CC(O)=C1)NC(C(CC2=CC=C3C=C2)NC(C(NC(C(C4=CC5=C(O)C(O3)=C4)NC(C(C6=CC(O)=CC(O)=C6)NC(C(CC7=CNC8=C7C=CC5=C8)NC(C(C(C)C)NC(C(C9=CC(O)=CC(O)=C9)NC(C(C%10=CC(O)=CC(O)=C%10)N)=O)=O)=O)=O)=O)=O)C%11=CC(O)=CC(O)=C%11)=O)=O; structure evidence: Other (genome and phylogeny-driven) [doi:10.1021/acscentsci.1c01389]; MS/MS [doi:10.1038/s41467-020-19138-5]; database ids npatlas:NPA033336, npatlas:NPA033336

Genes, in cluster order
DMB38_33810 (AZM50104.1; 220 aa, + strand): enoyl-CoA hydratase. domain order ECH
DMB38_33815 (AZM50105.1; 434 aa, + strand): enoyl-CoA hydratase. predicted role: biosynthetic, additional; domain order ECH
DMB38_33820 (AZM50106.1; 267 aa, + strand): alpha/beta hydrolase. predicted role: biosynthetic, additional; domains PF00561, Abhydrolase_6
DMB38_33825 (147 aa, + strand): DNA-binding response regulator. predicted role: regulatory
DMB38_33830 (AZM50107.1; 433 aa, + strand): two-component sensor histidine kinase. predicted role: regulatory
DMB38_33835 (AZM50108.1; 76 aa, + strand): MbtH family protein. predicted role: biosynthetic, additional
DMB38_33840 (AZM50109.1; 710 aa, + strand): ABC transporter. predicted role: transport
DMB38_33845 (AZM51139.1; 3232 aa, + strand): non-ribosomal peptide synthetase. predicted role: biosynthetic; domain order AMP-binding - PCP - Cglyc - AMP-binding - PCP - Cglyc - AMP-binding - PCP - Epimerization - TIGR01720 - NRPS-COM_Cterm
DMB38_33850 (AZM50110.1; 1544 aa, + strand): non-ribosomal peptide synthetase. predicted role: biosynthetic; domain order NRPS-COM_Nterm - Cglyc - AMP-binding - PCP - Epimerization - TIGR01720
DMB38_33855 (AZM51140.1; 1514 aa, + strand): non-ribosomal peptide synthetase. predicted role: biosynthetic; domain order Cglyc - AMP-binding - PCP - Epimerization - TIGR01720 - NRPS-COM_Cterm
DMB38_33860 (AZM50111.1; 4602 aa, + strand): non-ribosomal peptide synthetase. predicted role: biosynthetic; domain order NRPS-COM_Nterm - Cglyc - AMP-binding - PCP - Epimerization - TIGR01720 - Cglyc - AMP-binding - PCP - Epimerization - TIGR01720 - Cglyc - AMP-binding - PCP - Epimerization - TIGR01720 - NRPS-COM_Cterm
DMB38_33865 (AZM51141.1; 2173 aa, + strand): non-ribosomal peptide synthetase. predicted role: biosynthetic; domain order Cglyc - AMP-binding - PCP - X - AMP-binding - Thioesterase
DMB38_33870 (AZM50112.1; 387 aa, + strand): cytochrome P450. predicted role: biosynthetic, additional; domains p450
DMB38_33875 (AZM50113.1; 404 aa, + strand): cytochrome P450. predicted role: biosynthetic, additional; domains p450
DMB38_33880 (65 aa, + strand): ferredoxin. predicted role: other
DMB38_33885 (AZM50114.1; 180 aa, + strand): hypothetical protein
DMB38_33890 (AZM50115.1; 460 aa, + strand): hypothetical protein
DMB38_33895 (AZM50116.1; 242 aa, + strand): ABC transporter ATP-binding protein. predicted role: transport
DMB38_33900 (AZM50117.1; 418 aa, + strand): ABC transporter permease
DMB38_33905 (AZM50118.1; 217 aa, + strand): DNA-binding response regulator. predicted role: regulatory
DMB38_33910 (AZM50119.1; 389 aa, + strand): two-component sensor histidine kinase. predicted role: regulatory
DMB38_33915 (AZM50120.1; 344 aa, - strand): hypothetical protein

Assembly line
Modules named Unk have no recorded position, so they may be out of order or listed twice.
Module Unk01 on DMB38_33850 (NRPS type1): adenylation selecting tryptophan [Sequence-based prediction; Mass spectrometry]. inactive
Module Unk02 on DMB38_33860 (NRPS type1): adenylation selecting 4-hydroxyphenylglycine [Sequence-based prediction; Mass spectrometry]. inactive
Module Unk03 on DMB38_33860 (NRPS type1): adenylation selecting 3,5-dihydroxyphenylglycine [Sequence-based prediction; Mass spectrometry]. inactive
Module Unk04 on DMB38_33860 (NRPS type1): adenylation selecting tyrosine [Sequence-based prediction; Mass spectrometry]. inactive
Module Unk05 on DMB38_33845 (NRPS type1): adenylation selecting 3,5-dihydroxyphenylglycine [Sequence-based prediction; Mass spectrometry]. inactive
Module Unk06 on DMB38_33845 (NRPS type1): adenylation selecting 3,5-dihydroxyphenylglycine [Sequence-based prediction; Mass spectrometry]. inactive
Module Unk07 on DMB38_33845 (NRPS type1): adenylation selecting valine [Sequence-based prediction; Mass spectrometry]. inactive
Module Unk08 on DMB38_33855 (NRPS type1): adenylation selecting 3,5-dihydroxyphenylglycine [Sequence-based prediction; Mass spectrometry]. inactive
Module Unk09 on DMB38_33865 (NRPS type1): adenylation selecting 3,5-dihydroxyphenylglycine [Sequence-based prediction; Mass spectrometry]. inactive

References: doi:10.1021/acscentsci.1c01389, doi:10.1038/s41467-020-19138-5